Pathway: biotin biosynthesis
Organism: Nitratidesulfovibrio vulgaris (strain ATCC 29579 / DSM 644 / CCUG 34227 / NCIMB 8303 / VKM B-1760 / Hildenborough) (Desulfovibrio vulgaris)

Class: Cofactor biosynthesis

Sub-pathway: 7,8-diaminononanoate from 8-amino-7-oxononanoate (SAM route)
Step 1 of 1: Adenosylmethionine-8-amino-7-oxononanoate aminotransferase, gene bioA (DVU_2559), UniProt Q728P4, EC 2.6.1.62
  (8S)-8-amino-7-oxononanoate + S-adenosyl-L-methionine = S-adenosyl-4-methylsulfanyl-2-oxobutanoate + (7R,8S)-7,8-diammoniononanoate [RHEA:16861]
  Cofactors: pyridoxal 5'-phosphate
  Location: Cytoplasm
  Evidence for the pathway: by sequence model

Sub-pathway: biotin from 7,8-diaminononanoate
Step 2 of 2: Biotin synthase, gene bioB (DVU_2558), UniProt Q728P5, EC 2.8.1.6
  (4R,5S)-dethiobiotin + (sulfur carrier)-SH + 2 reduced [2Fe-2S]-[ferredoxin] + 2 S-adenosyl-L-methionine = (sulfur carrier)-H + biotin + 2 5'-deoxyadenosine + 2 L-methionine + 2 oxidized [2Fe-2S]-[ferredoxin] [RHEA:22060]
  Cofactors: [4Fe-4S] cluster, [2Fe-2S] cluster
  Evidence for the pathway: by sequence model
